An enzyme

[Reaction]
progesterone + reduced acceptor + O2 = 11alpha-hydroxyprogesterone + acceptor + H2O

[Reactions in KEGG]
Progesterone + [Reduced NADPH---hemoprotein reductase] + Oxygen <=> 11alpha-Hydroxyprogesterone + [Oxidized NADPH---hemoprotein reductase] + H2O (R02214)

[Substrates]
progesterone; reduced acceptor; O2

[Products]
11alpha-hydroxyprogesterone; acceptor; H2O

[Pathways]
Steroid hormone biosynthesis (map00140)

Name of this enzyme: progesterone 11alpha-monooxygenase
EC 1.14.99.14
Class: Oxidoreductases > Acting on paired donors, with incorporation or reduction of molecular oxygen > Miscellaneous
Systematic name: progesterone,hydrogen-donor:oxygen oxidoreductase (11alpha-hydroxylating)
Also called: progesterone 11alpha-hydroxylase

[History]
EC 1.14.99.14 created 1972

[References]
Shibahara M et al. Microbial hydroxylations. V. 11-alpha-hydroxylation of progesterone by cell-free preparations of Aspergillus ochraceus. Biochim Biophys Acta 202:172-9 (1970) PMID:5417182
